L-lysyl-[protein] + NAD(+) = N(6)-(ADP-D-ribosyl)-L-lysyl-[protein] + nicotinamide + H(+)
Rhea reaction RHEA:58220

Left side:
- L-lysyl-[protein]: GENERIC:9752; reactive part L-lysine residue (CHEBI:29969)
- NAD(+) [NAD(1−)]: CHEBI:57540; formula C21H26N7O14P2, charge -1; SMILES NC(=O)c1ccc[n+]([C@@H]2O[C@H](COP(=O)([O-])OP(=O)([O-])OC[C@H]3O[C@@H](n4cnc5c(N)ncnc54)[C@H](O)[C@@H]3O)[C@@H](O)[C@H]2O)c1
Right side:
- N(6)-(ADP-D-ribosyl)-L-lysyl-[protein]: GENERIC:15088; reactive part N(6)-(ADP-D-ribosyl)-L-lysine residue (CHEBI:142515)
- nicotinamide: CHEBI:17154; formula C6H6N2O, charge 0; SMILES NC(=O)c1cccnc1
- H(+) [hydron]: CHEBI:15378; formula H, charge 1; SMILES [H+]
Reaction SMILES (left to right): *N[C@@H](CCCC[NH3+])C(*)=O.NC(=O)C1=CC=C[N+]([C@@H]2O[C@H](COP(=O)([O-])OP(=O)([O-])OC[C@H]3O[C@@H](N4C=NC5=C4N=CN=C5N)[C@H](O)[C@@H]3O)[C@@H](O)[C@H]2O)=C1>>*N[C@@H](CCCC[NH2+]C1O[C@H](COP(=O)([O-])OP(=O)([O-])OC[C@H]2O[C@@H](N3C=NC4=C3N=CN=C4N)[C@H](O)[C@@H]2O)[C@@H](O)[C@H]1O)C(*)=O.NC(=O)C1=CC=CN=C1.[H+]
Status: approved, chemically balanced.
Gene Ontology function: GO:0140804 NAD+-protein-lysine ADP-ribosyltransferase activity

Enzymes curated in Swiss-Prot (15 proteins, 7 organisms):
- Homo sapiens (Human): PARP10, Protein mono-ADP-ribosyltransferase PARP10 (Q53GL7; physiological direction left-to-right; experimental; PMID:25043379); PARP16, Protein mono-ADP-ribosyltransferase PARP16 (Q8N5Y8; physiological direction left-to-right; experimental; PMID:25043379); SIRT6, NAD-dependent protein deacylase sirtuin-6 (Q8N6T7; physiological direction left-to-right; experimental; PMID:21680843, PMID:27322069, PMID:27568560); PARP11, Protein mono-ADP-ribosyltransferase PARP11 (Q9NR21; physiological direction left-to-right; experimental; PMID:25043379); PARP3, Protein mono-ADP-ribosyltransferase PARP3 (Q9Y6F1; physiological direction left-to-right; experimental; PMID:25043379)
- Mus musculus (Mouse): Sirt6, NAD-dependent protein deacylase sirtuin-6 (P59941; physiological direction left-to-right; experimental; PMID:25247314, PMID:31216030); Parp3, Protein mono-ADP-ribosyltransferase PARP3 (Q3ULW8; by similarity); Parp16, Protein mono-ADP-ribosyltransferase PARP16 (Q7TMM8; by similarity); Parp11, Protein mono-ADP-ribosyltransferase PARP11 (Q8CFF0; by similarity); Parp10, Protein mono-ADP-ribosyltransferase PARP10 (Q8CIE4; by similarity)
- Castor canadensis (American beaver): SIRT6, NAD-dependent protein deacylase sirtuin-6 (A0A250YGJ5; physiological direction left-to-right; by similarity)
- Drosophila melanogaster (Fruit fly): Parp16, Protein mono-ADP-ribosyltransferase Parp16 (A1ZAG4; by similarity)
- Gallus gallus (Chicken): PARP3, Protein mono-ADP-ribosyltransferase PARP3 (E1BSI0; physiological direction left-to-right; by similarity)
- Macaca fascicularis (Crab-eating macaque) (Cynomolgus monkey): SIRT6, NAD-dependent protein deacylase sirtuin-6 (A0A2K5TU92; physiological direction left-to-right; by similarity)
- Rattus norvegicus (Rat): Parp16, Protein mono-ADP-ribosyltransferase PARP16 (Q5U2Q4; by similarity)

Literature: PMID:25043379
